Monoamine transport and regulation
Organism: Homo sapiens. WikiPathways WP727.
Classified as: regulatory pathway; monoamine transport pathway

This pathway describes the process in which neurotransmitters (e.g. monoamines) are moved across cell membranes in the nervous system. Proteins on this pathway have targeted assays available via the CPTAC Assay Portal

Steps of the pathway (the order is not curated; it follows the arrows of the diagram):
1. AGT is required for SLC6A2 (Expression AGT --+> SLC6A2; 14697674 Angiotensin II increases surface NET expression on brainstem neurons in vitro. 15963952 Depolarization and angiotensin II rapidly increase surface NET expression in primary brainstemcultures [19,20] .; PMID 15963952, 14697674)
2. AGT -> Noradrenaline (Mol Synthesis AGT ---> noradrenaline; 14697674 Norepinephrine metabolism in neuronal cultures is increased by angiotensin II.Am.; PMID 14697674)
3. SLC6A2 -> Dopamine (Mol Synthesis SLC6A2 ---> dopamine; 15103690 Given the ability of NET to transport DA (Horn, 1973; Raiteri et al., 1977; Gu et al., 1996), one probable mechanism by which NET inhibitors might increase DA levels is by blocking an important clearance mechanism for DA; PMID 15103690)
4. SLC6A2 -> Dopamine (Mol Transport SLC6A2 ---> dopamine; 16452680 However, one would expect NE axons to express more plasmalemmal NET to facilitate DA uptake. 15103690 Given the ability of NET to transport DA (Horn, 1973; Raiteri et al., 1977; Gu et al., 1996), one probable mechanism by which NET inhibitors might increase DA levels is by blocking an important clearance mechanism for DA 14566944 One potentialmechanism may rely on the ability of NET to transport DA(Horn, 1973; Raiteri et al., 1977; Gu et al., 1996).; PMID 16452680, 15103690, 14566944)
5. SLC6A2 is required for TH (Expression SLC6A2 --+> TH; 16452680 (Tissue: cortex, CellType: neural, CellLineName: NE) If NET and TH localization are linked to activity states, then chronic stress should increase plasmalemmal NET and TH expression, thus altering the dynamics of NE transmission and impacting cognition and affect.; PMID 16452680)
6. SLC6A2 -> Noradrenaline (Mol Transport SLC6A2 ---> noradrenaline; 12805287 The norepinephrine transporter (NET) mediates reuptake of norepinephrine released from neurons, and, as such, it is an importantregulator of noradrenergic neurotransmission. 14566944 It will be important in future studies to determine the exactconditions under which cytoplasmic NET is mobilized tothe plasma membrane of PFC NE axons.; PMID 12805287, 14566944)
7. TH is required for SLC6A2 (Expression TH --+> SLC6A2,; 16452680 (Tissue: cortex, CellType: neural, CellLineName: NE) If NET and TH localization are linked to activity states, then chronic stress should increase plasmalemmal NET and TH expression, thus altering the dynamics of NE transmission and impacting cognition and affect.; PMID 16452680)
8. TH -> Catecholamine (Mol Synthesis TH ---> catecholamines; These observations have always been difficult to understand, given that TH is readily detected in LC cell bodies (Pickel et al., 1975b) and that catecholamine synthesis requires TH.; PMID 16452680)
9. TNF is required for FBXO32 (Expression TNF --+> FBXO32; TNFalpha acts via p38 MAPK to stimulate expression of the ubiquitin ligase atrogin1/MAFbx in skeletal muscle.; PMID 16452991)
10. TNF -> Serotonin (Mol Transport TNF ---> serotonin; RESULTS Stimulation of 5-HT Uptake in RN46A Cells by IL-1 b and TNFa IL-1 b ex erted a concen trationand tim e-dependen t sti mulation of 5-HT trans port activ ity in cultured RN46A cells (Figure 1a and b).; PMID 16452991)
11. TNF is required for MAPK14 (dashed line; Regulation TNF --+> MAPK14; Western blots showed that IL-1 b and TNFa activated p38 MAPK, in an SB203580-sensitive manner.; PMID 16452991)
12. MAPK14 -> TNFRSF11B (Expression MAPK14 --+> TNFRSF11B; Inflammatory cytokines activate p38 MAPK to induce osteoprotegerin synthesis by MG-63 cells.; PMID 16452991)
13. MAPK14 -> SLC6A4 (dashed line; Regulation MAPK14 ---> SLC6A4; 18317590 Tonic activation p38 MAPK signal ing pathways, without direct phosphorylation of the transporter, controls basal surface SERT expression levels, whereas acute p38 MAPK activation induces trafficking-independent stimulation of SERT transport activity (12, 16).; PMID 18317590)
14. MAPK14 is required for SLC6A4 (dashed line; Regulation MAPK14 --+> SLC6A4; 16452991 We have demonstrated that activation of p38 mitogen-activated protein kinase (MAPK) induces a catalytic activation of the serotonin transporter (SERT) arising from a reduction in the SERT K m for 5-hydroxytryptamine (5-HT).; PMID 16452991)
15. MAPK14 is required for SLC6A4 (Expression MAPK14 --+> SLC6A4; 15774771 Theseresults suggest that whereas PKC is involved in regulatedexpression of SERT, p38 MAPK may be involved in main-taining normal/basal expression of SERT; PMID 15774771)
16. MAPK14 -> SLC6A4
17. MAPK14 is required for SLC6A4 (dashed line; MolTransport MAPK14 --+> SLC6A4; 18317590 Tonic activation p38 MAPK signal ing pathways, without direct phosphorylation of the transporter, controls basal surface SERT expression levels, whereas acute p38 MAPK activation induces trafficking-independent stimulation of SERT transport activity (12, 16).; PMID 18317590)
18. MAPK14 -> Serotonin (MolTransport MAPK14 ---> serotonin; 15155839 NECA treatments also lead to activation of p38 MAPK, and p38MAPK inhibitors block NECA stimulation of 5-HT uptake. 16055563 Altered PKG p38 MAPK sensitivity of 56Ala is evident in native lymphocytes and may involve altered transporter phosphorylation. ( A ) Lymphocytes were genotyped and cultured as described in Materials and Methods and assessed for 5-HT uptake regulation as described for transfected HeLacells.; PMID 15155839, 16055563)
19. MAPK14 -> CDC25C (ProtModification MAPK14 ---> CDC25C; Phosphorylation of Cdc25 and tuberin by p38 MAPK enhances interac-tion of these proteins with 14-3-3 [58,59] .; PMID 15963952)
20. MAPK14 -> TSC2 [nucleus] (ProtModification MAPK14 ---> TSC2; Phosphorylation of Cdc25 and tuberin by p38 MAPK enhances interac-tion of these proteins with 14-3-3 [58,59] .; PMID 15963952)
21. SLC6A4 -> L-tryptophan (MolTransport SLC6A4 ---> L-tryptophan; Serotonin transporter polymorphism mediates vulnerability to loss of incentivemotivation following acute tryptophan depletion.; PMID 17067279)
22. SLC6A4 -> Serotonin (MolSynthesis SLC6A4 ---> serotonin; The active transport of 5-HT byplatelet SERT is thought to be important in maintaining thecirculating concentration of 5-HT below the levels required toactivate vascular smooth cells and platelet 5-HT receptors(Stoltz, 1985; Nemeroff et al., 1998; Musselman et al., 2002).Therefore, the above-mentioned findings suggest that SERTfunction in platelets may be regulated by kinases and phos-phatases linked to endogenous receptors and that this regu-lation may play a role in maintaining blood 5-HT levels.; PMID 15774771)
23. SLC6A4 -> Serotonin (Mol Transport SLC6A4 ---> serotonin; 15774771 Early studies using heterologously expressed hSERTin HEK-293 cells showed that -PMA increased SERT phosphorylation with parallel decreases in the V max for uptake of 5-HT and surface SERT density (Qian et al., 1997; Ramamoorthy et al., 1998a). 18445122 In the absence of nNOS, SERT may remain at the cell surface or target the plasma membrane through a constitutive pathway and thus exhibit theobserved elevations in basal 5-HT transport activity.; PMID 15774771, 18445122)
24. SLC6A4 -| MAPK14 (dashed line; Regulation SLC6A4 ---| MAPK14; 16803896 Recent reportsalso show that cell surface levels of SERT can be modified byprotein kinase G (PKG) activation and p38 MAPK inactivation(36).; PMID 16803896)
25. PVRL2 (NECTIN2) -> Dopamine (Mol Transport PVRL2 ---> dopamine; 18614672 C , D , Representative traces illustrating AMPH evoked DA release in hDAT cells (black) is blocked by 10 M MPH ( C )o r1 0 M cocaine ( D ), whereas 10 M AMPH blocks basal DA efflux in hDAT A559V cells (red) with no further reductions evident with addition of MPH or cocaine.; PMID 18614672)
26. IL1R1 -| IL1B (Regulation IL1R1 ---| IL1B; IL-1ra (10 ng/ ml) completely blocked IL-1 b but not anisomycin-induced 5-HT uptake in both (a) midbrain and (b) striatum.; PMID 16452991)
27. IL1B -> Serotonin (MolTransport IL1B ---> serotonin; 16452991 Stimulation of 5-HT Uptake in Mouse Synaptosomes by IL-1 b and TNFa To assess the relevanc e o f o u r findings with cultured raphe cells for native bra in system s, synapto somes were prepared from midbra in and striatu m o f C57B L/6 mice and treat ed with IL-1 b or TNFa; PMID 16452991)
28. IL1B is required for MAPK14 (dashed line; Regulation IL1B --+> MAPK14; Western blots showed that IL-1 b and TNFa activated p38 MAPK, in an SB203580-sensitive manner.; PMID 16452991)
29. HRH3 -> Noradrenaline (Mol Transport HRH3 ---> noradrenaline; 12196911 Activation of histamine H3-receptors inhibits carrier-mediated norepinephrine release during protracted myocardial ischemia. 18674600 Hatta E, Yasuda K, Levi R (1997) Activation of histamine H 3 receptors inhibits carrier-mediated norepinephrine release in a human model of protracted myocardial ischemia.; PMID 12196911, 18674600)
30. ADORA2A -> Serotonin (Mol Transport ADORA2A ---> serotonin; Mirtazapine is a 2 -receptor antagonist that increases presynaptic release of both serotonin and norepinephrine (de Boer 1996) and is also a 5HT 2 and 5HT 3 antagonist.; PMID 12361670)
31. ITGB3 -> Serotonin (Mol Transport ITGB3 ---> serotonin; Remark ably, homozygous disruption of Itgb3 led to an approximately 70% decrease in 5-HT uptake (2-tailed, unpaired Student's t test, P < 0.05, n = 5; Figure 2C).; PMID 18317590)
32. TGFB1I1 is linked to SLC6A4 (Binding SLC6A4 ---- TGFB1I1; 16803896 Associations of SERT with Hic-5 are evident in brain synaptosomes, suggesting the existence of parallel mechanisms operating to regulate SERT at serotonergic synapses.; PMID 16803896)
33. TGFB1I1 -| SLC6A4 (dashed line; Regulation TGFB1I1 ---| SLC6A4; 16803896 Hic-5 may compete with otherproteins like MacMARKS that stabilize SERT localization tothe MS leading to SERT inactivation and eventually transporterendocytosis.; PMID 16803896)
34. Phorbol ester is required for SLC6A4 (dashed line; Regulation Phorbol ester --+> SLC6A4; External 5HT can suppress phorbol ester-induced SERT phosphorylation and internalization, providinga mechanism to tune SERT capacity to the demands of 5HTrelease (34).; PMID 16803896)
35. ACHE is required for SLC5A7 (Expression ACHE --+> SLC5A7; However, AChE / mice did show a dramatic increase in CHT expression.; PMID 14645660)
36. SLC5A7 -> Hemicholinium-3 (Mol Transport SLC5A7 ---> Hemicholinium-3; Constitutive leak currents through hCHT depolarize oocytes The selective blocker HC-3 reveals a leak current through hCHT in the absence of choline.; PMID 17005849)
37. HEPES -| SLC5A7 (Mol Transport HEPES ---| SLC5A7; Thus, the possibility exists that HEPES could cause pH-dependent inhibition of hCHT current (Ming et al., 2002).; PMID 17005849)
38. HEPES -| SLC6A4 (Regulation HEPES ---| SLC6A4; Ming L, Farley RA, Lester HA (2002) Voltage-dependent transient currents of human and rat 5-HT transporters (SERT) are blocked by HEPES and ion channel ligands.; PMID 17005849)
39. Citalopram -| SLC6A4 (dashed line; Regulation citalopram ---| SLC6A4; 16803896 The activation and MS localizationof SERT are inhibited by citalopram, leading to an accumulation of SERTs inthe cytoskeletal-associated fractions and concomitant increase in associa-tions with Hic-5 (CS).; PMID 16803896)
40. Reserpine is required for TH (dashed line; Regulation reserpine --+> TH; Reserpine selectively increases tyrosine hydroxylase and dopaminebeta-hydroxylase enzyme protein in central noradrenergic neurons.; PMID 14566944)
41. Reserpine is required for DBH (dashed line; Regulation reserpine --+> DBH; Reserpine selectively increases tyrosine hydroxylase and dopaminebeta-hydroxylase enzyme protein in central noradrenergic neurons.; PMID 14566944)
42. PPP2CB is linked to SLC6A4 (Binding PPP2CB ---- SLC6A4; 18445122 The simplest scenario (Figure 3) consistent with the existing data thus involves SERT/PP2Ac associa-tions that are enriched in plasma membrane domains containing active SERT, whereas less active SERT pools and inactivated (and possibly recycling) SERTs beingrelatively deficient in SERT/PP2Ac complexes. 15728187 We speculate that p38 MAPKmay either augment or stabilize SERT/PP2Ac associations, or,alternatively, p38 MAPK may enhance PP2A activity withinmembrane-resident, transporter-phosphatase complexes.; PMID 18445122, 15728187)
43. NOS1 is linked to SLC6A4 (Binding NOS1 ---- SLC6A4; Evidence of a functional nNOS/SERT association is evident in brain, and synaptosomal 5-HT transport assays using nNOS / mice display increased SERT activity and plasma membrane expression.; PMID 18445122)
44. TPH2 -> Serotonin (MolSynthesis TPH2 ---> serotonin; Zhang X, Beaulieu JM, Sotnikova TD, Gainetdinov RR, Caron MG (2004) Tryptophan hydroxylase-2 controls brain serotonin synthesis.; PMID 19179283)
45. TDO2 is linked to SLC6A4 (Binding SLC6A4 ---- TDO2; 19179283 Traitsinfluenced by interactions of Slc6a4 and Tph2 variants are prov ided in Table S2 (independent Tph2 -associated traits are pre sented in Table S3 ). CONTEXT{11012153}; PMID 19179283)
46. UNC13B is linked to SYN1 [golgi apparatus] (Binding SYN1 ---- UNC13B; In particular, Munc13 binds to SYN1A and is responsible for phorbol ester-mediated enhancements in neurotransmission ( Betz et al., 1998 ).; PMID 17188889)
47. SYN1 [golgi apparatus] is linked to SLC6A4 (Binding SLC6A4 ---- SYN1; 18445122 Possibly, asSung et al. have proposed for NET, Syn1A associations with SERT dictate whether the transporter contributes to membrane excitability and/or whether the transporterenters a higher capacity 5-HT transport mode (Figure 3).; PMID 18445122)
48. SYN1 [golgi apparatus] -> Epinephrine [golgi apparatus] (Mol Transport SYN1 ---> epinephrine; SYN1A influenced NE transport only in the prese nce of Ca 2+ in brain cortical synaptosomes.; PMID 17188889)
49. Anisomycin is required for MAPK14 (dashed line; Regulation anisomycin --+> MAPK14; Anisomycin, a protein synthesis inhibitor derived from Streptomyces griseolus , has been shown to trigger p38 MAPK phosphorylation in a variety of cells, including neutro-phils (55), mast cells (37), and myocardial cells (56).; PMID 15728187)
50. Anisomycin -> SB 203580 (MolSynthesis anisomycin --+> SB 203580; In the experiments shown, RBL-2H3 cellswere treated with vehicle, NECA, or anisomycin (0.5 and 1.0 M ) for 5 min in KRH assay buffer in the absence/presence of the p38 MAPK inhibitor, SB203580.; PMID 15728187)
51. AMPH -| SLC6A3 (Expression AMPH ---| SLC6A3; 17032905 In heterologous expression systems and in ex vivo preparations, AMPH exposure diminishes plasma membrane expression of DAT proteins (Saunders et al., 2000; Gulley et al., 2002; Chi and Reith, 2003).; PMID 17032905)
52. AMPH -> Dopamine (MolSynthesis AMPH ---> dopamine; Notably, when examined in rodents, BOLD responses to AMPH are linearly correlated with AMPHinduced changes in extracellular DA levels within thestriatum [54,55].; PMID 17941718)
53. AMPH -> Dopamine (17941718 Here we show that pharmacological manipulation of the PI3K signaling pathway caused by hypoinsulinemic conditions or selective pharmacological inhibition/activation of PI3K dramatically regulates the ability of AMPH to evokeDAT-mediated DA release in the striatum, as determined byHSCA. 18614672 C , D , Representative traces illustrating AMPH evoked DA release in hDAT cells (black) is blocked by 10 M MPH ( C )o r1 0 M cocaine ( D ), whereas 10 M AMPH blocks basal DA efflux in hDAT A559V cells (red) with no further reductions evident with addition of MPH or cocaine.; PMID 17941718, 18614672)
54. AMPH -> Noradrenaline (Mol Transport AMPH ---> noradrenaline; AMPH induces NE efflux and may also regulate transporter trafficking.; PMID 17032905)
55. AMPH -> SYN1 [golgi apparatus] (dashed line; Regulation AMPH ---> SYN1; Here, we demonstrate that AMPH stimulation of CAMKII stabilizes an hNET/SYN1A complex.; PMID 17032905)
56. SLC6A3 -> Dopamine (Mol Transport SLC6A3 ---> dopamine; 18614672 Interestingly,a study examining engineered proline-to-alanine substitutions inTM12 of the rat DAT documented an increased V max for DA efflux (Itokawa et al., 2002).; PMID 18614672)
57. STX1A [golgi apparatus] is linked to SLC6A1 (Binding SLC6A1 ---- STX1A; 12629174 Moreover, evidence has been gathered thatsyntaxin 1A forms physical complexes with the NET homologuesGAT1 and GLYT1 (Beckman et al., 1998; Geerlings et al., 2000).In particular, the GAT1 GABA transporters interact with syn-taxin 1A in a phorbol ester-sensitive manner, with evidence thatmultiple PKC-linked receptors can trigger GAT1 redistributionand syntaxin 1A/GAT1 complex disassembly.; PMID 12629174)
58. STX1A [golgi apparatus] -| SLC6A1 (dashed line; Regulation STX1A ---| SLC6A1; 12629174 Because BoNT/C1 signifi-cantly diminishes GAT1 surface levels, a greater fraction of totalGAT1 proteins may be inhibited constitutively at the plasmamembrane by syntaxin 1A, whereas NET resides mainly intracel-lular, awaiting SNARE-dependent trafficking to the plasmamembrane.; PMID 12629174)
59. STX1A [golgi apparatus] -> Noradrenaline (MolTransport STX1A ---> noradrenaline; Results NET-mediated NE transport requires syntaxin 1A To evaluate the syntaxin 1A dependence of NET-mediated NEtransport, we established hNET stably transfected CAD cells(CADhNET) and examined whether antisense oligonucleotide-mediated suppression of syntaxin 1A synthesis would influenceNE transport.; PMID 12629174)
60. STX1A [golgi apparatus] -> 4-Aminobutanoic acid (Mol Transport STX1A ---> 4-Aminobutanoic acid; Wang D, Deken SL, Whitworth TL, and Quick MW (2003) Syntaxin 1A inhibits GABA flux, efflux, and exchange mediated by the rat brain GABA transporter GAT1.; PMID 17032905)
61. RBL2 [nucleus] -> Serotonin (MolTransport RBL2 ---> serotonin; Results Activation of ARs in RBL-2 H3 Cells Induces an Increase in 5-HT Uptake that Is Enhanced by Sildenafil.; PMID 15155839)
62. SCAMP2 is linked to SLC6A4 (Binding SCAMP2 ---- SLC6A4; 18445122 After confirmation of a native SCAMP2/SERT complex in glutathione S-transferase pull-down assays, these inves-tigators documented a decreased V max of 5-HT transport wh en S CA MP 2 an d S E RT we re c oe x p re s se d in t ra n sf e c te d ce ll s .; PMID 18445122)

Gene products (32): TSC2, SCAMP2, RBL2, AMPH, STX1A, SYN1, NECTIN2, TNF, SLC5A7, FBXO32, SLC6A2, ITGB3, CDC25C, NOS1, ACHE, DBH, TDO2, TNFRSF11B, AGT, SLC6A3, TPH2, HRH3, MAPK14, TGFB1I1, SLC6A1, IL1R1, UNC13B, ADORA2A, TH, PPP2CB, IL1B, SLC6A4

Small molecules: HEPES, Reserpine, Noradrenaline, Anisomycin, SB 203580, Dopamine, Epinephrine, 4-Aminobutanoic acid, Catecholamine, Serotonin, Hemicholinium-3, Phorbol ester, Citalopram, L-tryptophan

Diagram labels: Legend; Regulation; Protein modification; Negative transport; Negative expression; Negative regulation; Gene / protein; Small molecule
Notes on components:
- TSC2: tuberous sclerosis 2
- SCAMP2: secretory carrier membrane protein 2
- RBL2: retinoblastoma-like 2 (p130)
- STX1A: syntaxin 1A (brain)
- PVRL2 (NECTIN2): poliovirus receptor-related 2 (herpesvirus entry mediator B)
- TNF: tumor necrosis factor
- SLC5A7: solute carrier family 5 (choline transporter), member 7
- FBXO32: F-box protein 32
- SLC6A2: solute carrier family 6 (neurotransmitter transporter, noradrenalin), member 2
- ITGB3: integrin, beta 3 (platelet glycoprotein IIIa, antigen CD61)
- CDC25C: cell division cycle 25 homolog C (S. pombe)
- NOS1: nitric oxide synthase 1 (neuronal)
- ACHE: acetylcholinesterase (Yt blood group)
- DBH: dopamine beta-hydroxylase (dopamine beta-monooxygenase)
- TDO2: tryptophan 2,3-dioxygenase
- TNFRSF11B: tumor necrosis factor receptor superfamily, member 11b (osteoprotegerin)
- AGT: angiotensinogen (serpin peptidase inhibitor, clade A, member 8)
- SLC6A3: solute carrier family 6 (neurotransmitter transporter, dopamine), member 3
- TPH2: tryptophan hydroxylase 2
- HRH3: histamine receptor H3
- MAPK14: mitogen activated protein kinase 14
- TGFB1I1: transforming growth factor beta 1 induced transcript 1
- SLC6A1: solute carrier family 6 (neurotransmitter transporter, GABA), member 1
- IL1R1: interleukin 1 receptor, type I
- UNC13B: unc-13 homolog B (C. elegans)
- ADORA2A: adenosine A2a receptor
- TH: tyrosine hydroxylase
- PPP2CB: protein phosphatase 2 (formerly 2A), catalytic subunit, beta isoform
- IL1B: interleukin 1 beta
- SLC6A4: solute carrier family 6 (neurotransmitter transporter, serotonin), member 4
References:
- Carneiro AM et al. (2009) Functional coding variation in recombinant inbred mouse lines reveals multiple serotonin transporter-associated phenotypes. Proc Natl Acad Sci U S A. PMID 19179283
- Steiner JA et al. (2008) Going with the flow: trafficking-dependent and -independent regulation of serotonin transport. Traffic. PMID 18445122
- Hahn MK et al. (2007) The functional impact of SLC6 transporter genetic variation. Annu Rev Pharmacol Toxicol. PMID 17067279
- Mazei-Robison MS et al. (2008) Anomalous dopamine release associated with a human dopamine transporter coding variant. J Neurosci. PMID 18614672
- Sung U et al. (2005) Proteomic analysis of human norepinephrine transporter complexes reveals associations with protein phosphatase 2A anchoring subunit and 14-3-3 proteins. Biochem Biophys Res Commun. PMID 15963952
- Iwamoto H et al. (2006) Na+, Cl-, and pH dependence of the human choline transporter (hCHT) in Xenopus oocytes: the proton inactivation hypothesis of hCHT in synaptic vesicles. J Neurosci. PMID 17005849
- Jayanthi LD et al. (2005) Evidence for biphasic effects of protein kinase C on serotonin transporter function, endocytosis, and phosphorylation. Mol Pharmacol. PMID 15774771
- Tamminga CA et al. . PMID 12361670
- Prasad HC et al. (2005) Human serotonin transporter variants display altered sensitivity to protein kinase G and p38 mitogen-activated protein kinase. Proc Natl Acad Sci U S A. PMID 16055563
- Hoard JL et al. (2008) Cholinergic neurons of mouse intrinsic cardiac ganglia contain noradrenergic enzymes, norepinephrine transporters, and the neurotrophin receptors tropomyosin-related kinase A and p75. Neuroscience. PMID 18674600
- Hahn MK et al. (2003) A mutation in the human norepinephrine transporter gene (SLC6A2) associated with orthostatic intolerance disrupts surface expression of mutant and wild-type transporters. J Neurosci. PMID 12805287
- Savchenko V et al. (2003) Cell surface trafficking of the antidepressant-sensitive norepinephrine transporter revealed with an ectodomain antibody. Mol Cell Neurosci. PMID 14697674
- Carneiro AM et al. (2008) Interactions between integrin alphaIIbbeta3 and the serotonin transporter regulate serotonin transport and platelet aggregation in mice and humans. J Clin Invest. PMID 18317590
- Sung U et al. (2007) Calcium-dependent interactions of the human norepinephrine transporter with syntaxin 1A. Mol Cell Neurosci. PMID 17188889
- Sung U et al. (2003) A regulated interaction of syntaxin 1A with the antidepressant-sensitive norepinephrine transporter establishes catecholamine clearance capacity. J Neurosci. PMID 12629174
- Carneiro AM et al. (2006) Serotonin-, protein kinase C-, and Hic-5-associated redistribution of the platelet serotonin transporter. J Biol Chem. PMID 16803896
- Williams JM et al. (2007) Hypoinsulinemia regulates amphetamine-induced reverse transport of dopamine. PLoS Biol. PMID 17941718
- Liprando LA et al. (2004) Ultrastructural interactions between terminals expressing the norepinephrine transporter and dopamine neurons in the rat and monkey ventral tegmental area. Synapse. PMID 15103690
- Zhu CB et al. (2006) The proinflammatory cytokines interleukin-1beta and tumor necrosis factor-alpha activate serotonin transporters. Neuropsychopharmacology. PMID 16452991
- Miner LH et al. (2006) Chronic stress increases the plasmalemmal distribution of the norepinephrine transporter and the coexpression of tyrosine hydroxylase in norepinephrine axons in the prefrontal cortex. J Neurosci. PMID 16452680
- Hahn MK et al. (2002) Monoamine transporter gene structure and polymorphisms in relation to psychiatric and other complex disorders. Pharmacogenomics J. PMID 12196911
- Volpicelli-Daley LA et al. (2003) Altered striatal function and muscarinic cholinergic receptors in acetylcholinesterase knockout mice. Mol Pharmacol. PMID 14645660
- Zhu CB et al. (2005) p38 MAPK activation elevates serotonin transport activity via a trafficking-independent, protein phosphatase 2A-dependent process. J Biol Chem. PMID 15728187
- Zhu CB et al. (2004) Adenosine receptor, protein kinase G, and p38 mitogen-activated protein kinase-dependent up-regulation of serotonin transporters involves both transporter trafficking and activation. Mol Pharmacol. PMID 15155839
- Miner LH et al. (2003) Ultrastructural localization of the norepinephrine transporter in superficial and deep layers of the rat prelimbic prefrontal cortex and its spatial relationship to probable dopamine terminals. J Comp Neurol. PMID 14566944
- Dipace C et al. (2007) Amphetamine induces a calcium/calmodulin-dependent protein kinase II-dependent reduction in norepinephrine transporter surface expression linked to changes in syntaxin 1A/transporter complexes. Mol Pharmacol. PMID 17032905